tetrazolium violet
Mus musculus, Comparative Toxicogenomics Database, MeSH C531352

Tetrazolium violet results in increased expression of protein:
- Fas, Fasl, Trp53 (PMID 18547555)

Tetrazolium violet results in increased activity of protein:
- Casp3, Casp8 (PMID 18547555)
